Pathway figure: Gene network interacting with AdNAC20 during early-bolting of ADF
Paper: AdNAC20 Regulates Lignin and Coumarin Biosynthesis in the Roots of Angelica dahurica var. Formosana. Wenjie Qu, et al. Int J Mol Sci. 2024 Jul;25(14). PMC11276817, F10
Possible Homo sapiens genes, matched automatically to the figure's text: MTA2, CDKN2A, APEX1, TEAD1, TFPI2, COMT

Caption: Schematic diagram of the gene network interacting with AdNAC20 during early-bolting of ADF. AdNAC20 may be involved in the transcriptional network of lignin biosynthesis controlled by auxin and may also regulate lignin and coumarin biosynthesis via the phenylpropanoid pathway. SNBE-like indicates that a gene regulates the expression of the next gene by recognizing this motif in the promoter. Green arrows represent the predicted direct transcriptional regulation of AdNAC20 in this study. Red font represents upregulated genes. The blue font represents downregulated genes. The pink background represents the lignin biosynthesis pathway. The blue background represents the coumarin biosynthetic pathway. AUX, auxin response factors; IAAs, indole-3-acetic acid induced proteins; VND4, vascular-related NAC domain protein 6; VND7, vascular-related NAC domain protein 7; PID, protein kinase PINOID 2-like; ARF, auxin response factor; PAL, phenylalanine ammonia-lyase; CYP73A, trans-cinnamate 4-monooxygenase; C4H, cinnamate-4-hydroxylase; 4CL, 4-coumarate--CoA ligase; CSE, caffeoylshikimate esterase; C3H, coumarale-3-hydroxylase; COMT, caffeic acid 3-O-methyltransferase; CCoAOMT1, caffeoyl-CoA 5-O-methyltransfenase; CAD, cinnamyl-alcohol dehydrogenase; CCR, cinnamoyl-CoA reductase; REF1, coniferyl-aldehyde dehydrogenase; F5H, ferulate-5-hydroxylase; PT, prenyltransferase; PS, psoralen synthase; BMT, bergaptol O-methyltransferase; OMT, O-methyl-transferase; CYP82C4, 5-hydroxy-8-methoxypsoralen; C2H, coumarale-2-hydroxylase; COSY, coumarin synthase; S8H, scopoletin 8-hydroxylase; HCT, shikimate O-hydroxycinnamoyltransferase. (Red font indicates up-regulation of expression, blue font indicates down-regulation of expression.)
